Mcam (MGI:MGI:1933966)
GO-CAM causal activity model. Organism: Mus musculus.

Annotated activities:
- Mcam acts causally upstream of or within angiogenesis [GO_REF:0000008]
- Mcam acts causally upstream of or within heterophilic cell-cell adhesion [PMID 11255016]
- Mcam acts causally upstream of or within cell adhesion [PMID 11255016]
Other statements:
- Mcam (located in plasma membrane) [PMID 11255016]